Pathway figure: Torularhodin Alleviates Hepatic Dyslipidemia and Inflammations in High-Fat Diet-Induced Obese Mice via PPARA Signaling Pathway
Paper: Torularhodin Alleviates Hepatic Dyslipidemia and Inflammations in High-Fat Diet-Induced Obese Mice via PPARα Signaling Pathway. Xingming Li, et al. Molecules. 2022 Oct;27(19):6398. PMC9572851, F9
Possible Homo sapiens genes, matched automatically to the figure's text: OPTN, FAF1, GSDMD, BAX, FADD, CASP3, ROCK1, FAS, EPHX1, YAP1, APEX1, PTK2B, GSTP1, STAT3, SORBS1, ICAM1, MIF, INSR, LRP1, LSR, ABCB4, TTR, ASL, PCK1, APOA4, APOA2, HMGCS2, APOA1, FABP2, FABP1, CPT1A, CYP7A1, ABCB11, SLC27A2, ECI2, ME1, ECI1, FABP5, SLC27A5, ACAT1, PLIN2, SLC27A4, PLIN4, BDH1

Caption: PPI analysis of the enriched proteins involved in lipid metabolism and inflammation under the treatment of Torularhodin. The width of the edge between the nodes represents the combined score from experimental, database annotated and data mining, the node degree represent the number of connected nodes.
